NPY4R
Type: protein
Organism: Homo sapiens
Identifier: P50391
Protein name: Neuropeptide Y receptor type 4

Curated causal relations that act on it:
NPY (Pro-neuropeptide Y) up-regulates NPY4R by binding.
  Evidence (PMID 7592911; Homo sapiens, brain): Human y4 bound human pp family members in i-pyy membrane binding assays with a distinctive rank order (table 1): pp > pyy > npy > npy free acid.

PPY (Pancreatic polypeptide prohormone) up-regulates NPY4R by binding.
  Evidence (PMID 7592911; Homo sapiens, brain): Human y4 bound human pp family members in i-pyy membrane binding assays with a distinctive rank order (table 1): pp > pyy > npy > npy free acid.

PYY (Peptide YY) up-regulates NPY4R by binding.
  Evidence (PMID 7592911; Homo sapiens): Human y4 bound human pp family members in i-pyy membrane binding assays with a distinctive rank order (table 1): pp > pyy > npy > npy free acid.